# NDUFA13
Organism: Homo sapiens
Identifier: Q9P0J0
Protein name: NADH dehydrogenase [ubiquinone] 1 alpha subcomplex subunit 13

Regulation collected from pathway and interaction resources:
ACAD9 (Complex I assembly factor ACAD9, mitochondrial) acts on NDUFA13 [ACSN, HINT; PMID 15526035, 16200211, 16218961, 17344420, 20025615, 20816094, 24344204, 33961781]
ECSIT (Evolutionarily conserved signaling intermediate in Toll pathway, mitochondrial) acts on NDUFA13 [ACSN, HINT; PMID 15526035, 16200211, 16218961, 17344420, 20025615, 20816094, 24344204, 33961781]
NDUFAF1 (Complex I intermediate-associated protein 30, mitochondrial) acts on NDUFA13 [ACSN, HINT; PMID 15526035, 16200211, 16218961, 17344420, 20025615, 20816094, 24344204, 33961781]
Signalling regulators without a cited paper, each activates NDUFA13: RPS6KA2 [Wang]
Binding partners, no direction known: HTRA2 [IntAct, Lit-BM-17, SPIKE; PMID 17297443]; NOD2 [InnateDB, Lit-BM-17, Macrophage; PMID 15753091]; STAT3 [Cui2007, HINT, HPRD, Lit-BM-17, NetPath, SPIKE, Wang; PMID 12628925, 12867595, 16189514]; XRN1 [HPRD, SPIKE; PMID 15231747]

Intercellular roles and location: intracellular, transmembrane